Causal activity model. Organism: Schizosaccharomyces pombe.

1. oxidoreductase activity, acting on metal ions, enabled by frp1 [mutant phenotype: PMID 8321236]
   iron(3+) (located in extracellular region) => iron(2+) (located in extracellular region) [PMID 8321236]
   occurs in: external side of plasma membrane [PMID  39940646]
   part of: reductive iron assimilation (part of iron import into cell)

2. arginase activity, enabled by car1 [biological aspect of ancestor, genetic interaction: GO_REF:0000033, PMID 20435771, PMID 7985419]
   occurs in: cytosol [GO_REF:0000033, PMID 16823372, PMID 7985419]
   output: L-ornithinium(1+) (located in cytosol) [GO_REF:0000033, PMID 20435771, PMID 7985419]; urea (located in cytosol) [GO_REF:0000033, PMID 20435771, PMID 7985419]
   part of: urea cycle [GO_REF:0000033, PMID 20435771]

3. arginase activity, enabled by aru1 [biological aspect of ancestor, mutant phenotype: GO_REF:0000033, PMID 20435771]
   occurs in: cytosol [GO_REF:0000033, PMID 16823372]
   output: L-ornithinium(1+) (located in cytosol) [GO_REF:0000033, PMID 20435771]; urea (located in cytosol) [GO_REF:0000033, PMID 20435771]
   part of: urea cycle [GO_REF:0000033]

4. transcription coactivator activity, enabled by fra2 [experimental: PMID 37923140]
   occurs in: nucleus [GO_REF:0000033, PMID 24897379, PMID 25806539]
   part of: positive regulation of transcription by RNA polymerase II [PMID 24897379, PMID 37923140]
   directly negatively regulates (-) step 5 (fep1 DNA-binding transcription repressor activity, RNA polymerase II-specific) [experimental: PMID 37923140]

5. DNA-binding transcription repressor activity, RNA polymerase II-specific, enabled by fep1 [biological aspect of ancestor, direct assay, mutant phenotype: GO_REF:0000033, PMID 12888492, PMID 20435771, PMID 25733668]
   occurs in: nucleus [GO_REF:0000033, PMID 15866870, PMID 16823372, PMID 21531205, PMID 24897379, PMID 25806539]
   part of: negative regulation of iron ion import across plasma membrane [PMID 20435771]
   indirectly negatively regulates (-) step 13 (fio1 ferroxidase activity) [biological aspect of ancestor, direct assay, mutant phenotype: GO_REF:0000033, PMID 12888492, PMID 20435771, PMID 25733668]; step 14 (fip1 high-affinity ferrous iron transmembrane transporter activity) [biological aspect of ancestor, direct assay, mutant phenotype: GO_REF:0000033, PMID 12888492, PMID 20435771, PMID 25733668]; step 11 (str1 siderophore-iron transmembrane transporter activity) [mutant phenotype: PMID 20435771]; step 9 (sib1 non-ribosomal peptide synthetase activity) [biological aspect of ancestor, direct assay, mutant phenotype: GO_REF:0000033, PMID 12888492, PMID 20435771, PMID 25733668]; step 7 (sib2 ornithine N5-monooxygenase activity) [biological aspect of ancestor, direct assay, mutant phenotype: GO_REF:0000033, PMID 12888492, PMID 20435771, PMID 25733668]; step 17 (shu1 heme receptor activity) [biological aspect of ancestor, direct assay, mutant phenotype: GO_REF:0000033, PMID 12888492, PMID 20435771, PMID 25733668]; step 16 (str3 heme transmembrane transporter activity) [direct assay, mutant phenotype: PMID 12888492, PMID 25733668]

6. L-ornithine transmembrane transporter activity, enabled by ort1 [sequence orthology: GO_REF:0000024]
   occurs in: mitochondrial inner membrane [GO_REF:0000024]
   output: L-ornithinium(1+) (located in cytosol) [GO_REF:0000024]
   part of: mitochondrial L-ornithine transmembrane transport [GO_REF:0000024]

7. ornithine N5-monooxygenase activity, enabled by sib2 [author statement supported by traceable reference: PMID 15689108]
   L-ornithinium(1+) (located in cytosol) => N(5)-hydroxy-L-ornithine zwitterion [PMID 15689108]
   occurs in: cytosol [PMID 16823372]
   part of: ferrichrome biosynthetic process [PMID 20435771]
   provides input for step 8 (sib3 acyltransferase activity, transferring groups other than amino-acyl groups) [author statement supported by traceable reference: PMID 15689108]

8. acyltransferase activity, transferring groups other than amino-acyl groups, enabled by sib3 [biological aspect of ancestor: GO_REF:0000033]
   input: N(5)-hydroxy-L-ornithine zwitterion [GO_REF:0000033]
   occurs in: cytosol [PMID 16823372]
   part of: ferrichrome biosynthetic process [GO_REF:0000050]
   provides input for step 9 (sib1 non-ribosomal peptide synthetase activity) [biological aspect of ancestor: GO_REF:0000033]

9. non-ribosomal peptide synthetase activity, enabled by sib1 [author statement without traceable support: GO_REF:0000051]
   occurs in: cytosol [PMID 16823372]
   output: ferrichrome (located in cytosol) [GO_REF:0000051]
   part of: ferrichrome biosynthetic process [PMID 16502473, PMID 20435771]

10. ferrichrome transmembrane transporter activity, enabled by protein [author statement supported by traceable reference: GO_REF:0000051]
   ferrichrome (located in cytosol) => ferrichrome (located in extracellular region) [GO_REF:0000051]
   occurs in: plasma membrane [GO_REF:0000051]
   part of: siderophore-iron import into cell [GO_REF:0000051]

11. siderophore-iron transmembrane transporter activity, enabled by str1 [biological aspect of ancestor: GO_REF:0000033]
   input: ferrichrome (located in extracellular region) [GO_REF:0000033]
   occurs in: plasma membrane [GO_REF:0000033]
   part of: siderophore-iron import into cell [PMID 12888492]

12. oxidoreductase activity, acting on metal ions, enabled by frp2 [evidence: GO_REF:0000024]
   occurs in: plasma membrane [GO_REF:0000024]
   output: iron(2+) (located in extracellular region) [GO_REF:0000024]
   part of: iron ion import across plasma membrane [PMID 35079912]

13. ferroxidase activity, enabled by fio1 (part of high-affinity iron permease complex) [mutant phenotype: PMID 8995275]
   iron(2+) (located in extracellular region) => iron(3+) (located in external side of plasma membrane)
   occurs in: plasma membrane [GO_REF:0000111]
   part of: reductive iron assimilation [GO_REF:0000033, PMID 8995275]
   provides input for step 14 (fip1 high-affinity ferrous iron transmembrane transporter activity)

14. high-affinity ferrous iron transmembrane transporter activity, enabled by fip1 (part of high-affinity iron permease complex) [genetic interaction: PMID 8995275]
   iron(3+) (located in external side of plasma membrane) => iron(2+) (located in cytosol) [PMID 8995275]
   occurs in: plasma membrane [GO_REF:0000033]
   part of: reductive iron assimilation [PMID 8995275]

15. ABC-type heme transporter activity, enabled by abc3 [mutant phenotype: PMID 28193844]
   occurs in: fungal-type vacuole membrane [GO_REF:0000033, PMID 19915076, PMID 28193844]
   output: heme (located in cytosol) [PMID 28193844]
   part of: heme export from vacuole to cytoplasm [PMID 28193844]

16. heme transmembrane transporter activity, enabled by str3 [mutant phenotype: PMID 29549126]
   heme (located in extracellular region) => heme (located in cytosol) [PMID 29549126]
   occurs in: plasma membrane [GO_REF:0000033, PMID 29549126]
   part of: heme import across plasma membrane [PMID 29549126]

17. heme receptor activity, enabled by shu1 [direct assay, experimental: PMID 25733668, PMID 28193844]
   heme (located in extracellular region) => heme (located in endocytic vesicle) [PMID 25733668, PMID 28193844]
   occurs in: external side of plasma membrane [PMID 12845604]
   part of: heme import into cell [PMID 25733668]

Gene products: abc3, aru1, car1, fep1, fio1, fip1, fra2, frp1, frp2, ort1, shu1, sib1, sib2, sib3, str1, str3

Model: iron import into cell (GO:0033212) / siderophore biosynthetic process (GO:0019290), heme transmembrane transport (GO:0035351)